Shox2 (MGI:MGI:1201673)
GO-CAM causal activity model. Organism: Mus musculus.

Annotated activities:
- Shox2 acts causally upstream of or within chondrocyte development (occurs in humerus cartilage condensation; results in development of hypertrophic chondrocyte) [mutant phenotype: PMID 17481601]
- Shox2 acts causally upstream of or within embryonic skeletal joint morphogenesis [mutant phenotype: PMID 18514492]
- Shox2 acts causally upstream of or within chondrocyte differentiation [mutant phenotype: PMID 22916278]
- Shox2 acts causally upstream of or within positive regulation of mesenchymal cell proliferation (occurs in temporal bone) [mutant phenotype: PMID 18514492]
- Shox2 acts causally upstream of or within embryonic limb morphogenesis [mutant phenotype: PMID 17481601]
- Shox2 acts causally upstream of or within embryonic forelimb morphogenesis [mutant phenotype: PMID 22916278]
- Shox2 acts causally upstream of or within osteoblast differentiation (occurs in endochondral bone; results in acquisition of features of osteoblast) [mutant phenotype: PMID 18514492]
- Shox2 acts causally upstream of or within embryonic morphogenesis [mutant phenotype: PMID 16141225]
- Shox2 acts causally upstream of or within positive regulation of transcription by RNA polymerase II [direct assay: PMID 17481601]
- Shox2 acts causally upstream of or within regulation of chondrocyte differentiation (occurs in humerus cartilage condensation) [mutant phenotype: PMID 16537395]
- Shox2 acts causally upstream of or within cardiac atrium morphogenesis [mutant phenotype: PMID 17372176]
- Shox2 acts causally upstream of or within regulation of chondrocyte differentiation (occurs in femur cartilage condensation) [mutant phenotype: PMID 16537395]
- Shox2 acts causally upstream of or within negative regulation of transcription by RNA polymerase II [direct assay: PMID 17481601]
- Shox2 acts causally upstream of or within positive regulation of mesenchymal cell proliferation (occurs in mandible) [mutant phenotype: PMID 18514492]
- Shox2 acts causally upstream of or within osteoblast differentiation (occurs in intramembranous bone; results in acquisition of features of osteoblast) [mutant phenotype: PMID 18514492]
- Shox2 acts causally upstream of or within positive regulation of smoothened signaling pathway [mutant phenotype: PMID 17481601]
- Shox2 acts causally upstream of or within heart valve development (results in development of right atrium venous valve) [mutant phenotype: PMID 17372176]
- Shox2 acts causally upstream of or within embryonic digestive tract morphogenesis [mutant phenotype: PMID 16141225]
- Shox2 acts causally upstream of or within cartilage development involved in endochondral bone morphogenesis (results in development of humerus cartilage condensation) [mutant phenotype: PMID 16537395]
- Shox2 acts causally upstream of or within cartilage development involved in endochondral bone morphogenesis (results in development of femur cartilage condensation) [mutant phenotype: PMID 16537395]